# rfbBDACX

Organism: Escherichia coli K-12 MG1655
Source: RegulonDB 14.5
Location: 2108337-2113061, reverse strand
Promoter sequences: the transcription start is the capital letter

Genes in order:
1. rfbB (b2041): dTDP-glucose 4,6-dehydratase 1
2. rfbD (b2040): dTDP-4-dehydrorhamnose reductase
3. rfbA (b2039): glucose-1-phosphate thymidylyltransferase 1
4. rfbC (b2038): dTDP-4-dehydrorhamnose 3,5-epimerase
5. rfbX (b2037): polyisoprenol-linked O16-antigen repeat unit flippase

Transcription units:
- rfbA, rfbC, rfbX, from promoter rfbAp. Weak evidence.
- rfbB, rfbD, rfbA, rfbC, rfbX. Unrated evidence, PMID 7517390, 7517391, 7590310.
